CitC, O-methyltransferase (MITE MITE0000425; uniprot UPI00004FDDBF, genpept QLH55580.1)

Organism: Myxococcus xanthus DK 1622
Cluster: cittilin A, cittilin B (MIBiG BGC0002043)
Cofactors: SAM
CitC is a SAM-dependent O-methyltransferase that catalyzes O-methylation of the bicyclic cittilin intermediate cittilin B, producing the mature metabolite cittilin A.

Reaction 1: methylation. The cittilin methyltransferase CitC specifically methylates cittilin B, to yield the major derivative cittilin A
  CC[C@H](C)[C@@H]1NC(=O)[C@@H](N)Cc2ccc(O)c(c2)-c2cc3cc(c2O)Oc2ccc(cc2)C[C@@H](C(=O)O)NC(=O)[C@H](C3)NC1=O => CC[C@H](C)[C@@H]1NC(=O)[C@@H](N)Cc2ccc(OC)c(c2)-c2cc3cc(c2O)Oc2ccc(cc2)C[C@@H](C(=O)O)NC(=O)[C@H](C3)NC1=O
  reaction SMARTS: [#6:1]-[#6:2]-[#6@@:3](-[#6@:5]1/[#6:29](=[#8:30])-[#7:28]-[#6@@:27]2-[#6:31](-[#7:33]-[#6@@:34](-[#6:38]-[#6:39]3:[#6:44]:[#6:43]:[#6:42](-[#8:45]-[#6:22]4:[#6:23]:[#6:24](-[#6:26]/2):[#6:25]:[#6:19](:[#6:20]:4-[#8:21])-[#6:14]2:[#6:15](:[#6:17]:[#6:18]:[#6:12](:[#6:13]:2)-[#6:11]-[#6@:9](/[#7:10])-[#6:7](=[#8:8])-[#7:6]-1)-[#8:16]):[#6:41]:[#6:40]:3)\[#6:35](-[#8:37])=[#8:36])=[#8:32])\[#6:4]>>[#6:1]-[#6:2]-[#6@@:3](-[#6@:5]1/[#6:29](=[#8:30])-[#7:28]-[#6@@:27]2-[#6:31](-[#7:33]-[#6@@:34](-[#6:38]-[#6:39]3:[#6:44]:[#6:43]:[#6:42](-[#8:45]-[#6:22]4:[#6:23]:[#6:24](-[#6:26]/2):[#6:25]:[#6:19](:[#6:20]:4-[#8:21])-[#6:14]2:[#6:15](:[#6:17]:[#6:18]:[#6:12](:[#6:13]:2)-[#6:11]-[#6@:9](/[#7:10])-[#6:7](=[#8:8])-[#7:6]-1)-[#8:16]-[#6]):[#6:41]:[#6:40]:3)\[#6:35](-[#8:37])=[#8:36])=[#8:32])\[#6:4]
  evidence: Heterologous expression, In vitro assay; doi:10.1021/acschembio.0c00430

References: doi:10.1021/acschembio.0c00430